One subsystem of Koduru2022 - Lactobacillus plantarum ATCC8014 (BioModels MODEL2210190006), a genome-scale metabolic model of Lactiplantibacillus plantarum: 147 reactions.

reaction | equation | compartment | EC | gene rule | PMID
biomass equation LPL specific | 1.4 capsular polysaccharide linkage unit, LPL specific + 0.000617 DNA, LPL specific + 0.00013 lipoteichoic acid (n=25, LPL specific) + 1e-05 moldybdopterin guanine dinucleotide + 0.00243 L. plantarum-specific protein composition for biomass version 6.0 + 0.002784 RNA, LPL specific + 0.01378 ribitol teichoic acid (n=25) with glucose substitutions + 27.2 ATP + 1e-05 Biotin + 1.8e-05 Cardiolipin (LPL specific) + 0.0002 Coenzyme A + 27.2 H2O + 0.000164 1-lysyl-phosphatidyl glycerol (LPL specific) + 0.0002 Nicotinamide adenine dinucleotide + 0.1462 peptido_LME + 0.000625 Phospatidylglycerol (LPL specific) + 1e-06 Pyridoxal 5-phosphate + 1e-05 5,6,7,8-Tetrahydrofolate + 1e-05 Thiamine diphosphate + 0.0002 Undecaprenyl diphosphate → 27.2 ADP + 27.2 H+ + 27.2 Phosphate | cytoplasm | - | - | -
Boundary reactions, extracellular, leaves the system: (2-Aminoethyl)phosphonate; L-2-hydroxyisocaproate; 2-methyl butanoic acid; 2-Methylbutanal; 2-methylbutanol; 2-methylpropanoic acid; 2-methylpropanal; 2-methylpropanol; (R)-3-(4-Hydroxyphenyl)lactate; 3-methylbutanoic acid; 3-methylbutanal; 3-methylbutanol; 4-Aminobutanoate; 4-Aminobenzoate; Acetate; Acetaldehyde; N-Acetyl-D-galactosamine; N-Acetyl-D-glucosamine; (R)-Acetoin; Adenine; 2-Oxoglutarate; L-Arabinose; L Arabinitol; (R,R)-2,3-Butanediol; Benzaldehyde; cellobiose; Choline; Citrate; CO2; Cytosine; Cyanate; Deoxycytidine; Dihydroxyacetone; Diacetyl; Deoxyribose; Ethanol; Formate; D-Fructose; L-Fucose; Galactitol; D-Gluconate; Glycine betaine; Glycerol; Glycolate; Guanine; Histamine; Hypoxanthine; imidazole lactate; Indolelactate; Inosine; D-Lactate; L-Lactate; Lactose; L-Malate; Maltose; D-Mannose; Melibiose; Methional; Mn2+; D-Mannitol; Sodium; Nitrite; O2; Orotate; Phenylacetaldehyde; Phenylethyl alcohol; Phenol; Phenyl lactate; Putrescine; Pyruvate; D-Ribose; D-Sorbitol; Spermidine; Succinate; Sucrose; Thymidine; Trehalose; Uracil; Xanthine; D-Methionine; L-Rhamnose; Raffinose; Magnesium; Propionate (n-C3:0); D-Xylose; Chtn c; Hydrogen peroxide; Stachyose; Galactosylglycerol; 1 alpha D Galactosyl myo inositol; Epimelibiose; N-Acetylmuramate; Starch; Kestose (2 fru, 1 glc inulin-type fructo-oligosaccharide); D-Galactose; D-Alanine; Methanethiol; Glycolaldehyde; Diphosphate; D-Serine; Glycerol 3-phosphate; Bicarbonate; Mannotriose (beta-1,4); NMN; Iron (Fe3+); D-Glucosamine; D-Aspartate.
Boundary reactions, extracellular, both ways: D-Glucose; H+; H2O; Ammonium; Nitrate; Phosphate; Sulfite; Sulfate; L-Alanine; L-Arginine; L-Asparagine; L-Aspartate; L-Cysteine; L-Glutamine; L-Glutamate; Glycine; L-Histidine; L-Isoleucine; L-Leucine; L-Lysine; L-Methionine; L-Phenylalanine; L-Proline; L-Serine; L-Threonine; L-Tryptophan; L-Tyrosine; L-Valine; Biotin; Folate; Nicotinate; (R)-Pantothenate; Pyridoxamine; Pyridoxine; Riboflavin; Thiamin; Zinc; Fe2+.
Boundary reactions, cytoplasm, leaves the system: 4,5-dihydroxy-2,3-pentanedione.

Subsystem: Exchange